SynGO synapse annotation of Kcna4
GO-CAM causal activity model. Organism: Mus musculus.
Rationale: 14615029 (SynGO ID #13) fig 8G-J: Localisation in presynaptic terminal 22615428 fig 6: in the presence of Ba2+, mean ± SEM firing rates were significantly (P < 0.001) higher in Kv1.4-/- than in WT CP neurons Biochemical process is inferred from: localisation of the channel and its general function and effect on excitability. Evidence on excitability not from single synapses but from the whole neuron Specs 22615428: Species: Adult (4- to 8-week-old) wild-type (WT) mice and mice harbouring targeted genetic disruption of the Kcna4 (Kv1.4-/- ) (London et al. 1998), Kcnd2 (Kv4.2-/- ) (Guo et al. 2005) or Kcnd3 (Kv4.3-/-) (Niwa et al. 2008) locus were used in the experiments here. Process: in the presence of Ba2+, mean ± SEM firing rates were significantly (P < 0.001) higher in Kv1.4-/- than in WT CP neurons. rule: NAS_MFCC-BP rationale: Protein has voltage-gated ion channel activity and is localized in teh presynaptic membrane (show with high-resulution technique). The inference to term 'voltage-gated ion channel activity involved in regulation of presynaptic membrane potential (GO:0099508)' is trivial and non-controversial. Pinf_CC: [Q61423] SyNGO ID 13 (PMID:22615428, EM). Experimental description: M&M: "Adult (4- to 8-week-old) wild-type (WT) mice and mice harbouring targeted genetic disruption of the **Kcna4 (Kv1.4-/- )** (London et al. 1998), Kcnd2 (Kv4.2-/- ) (Guo et al. 2005) or Kcnd3 (Kv4.3-/-) (Niwa et al. 2008) locus were used in the experiments here."
Gene products: Kcna4

Annotated activities:
1. voltage-gated monoatomic ion channel activity involved in regulation of presynaptic membrane potential, enabled by Kcna4 [PMID 22615428]